Whole-transcriptome Analysis of Fully Viable Energy Efficient Glycolytic-null Cancer Cells Established by Double Genetic Knockout of Lactate Dehydrogenase A/B or Glucose-6-Phosphate Isomerase
Whole-transcriptome Analysis of Fully Viable Energy Efficient Glycolytic-null Cancer Cells Established by Double Genetic Knockout of Lactate Dehydrogenase A/B or Glucose-6-Phosphate Isomerase. ELIZABETH MAZZIO, et al. Cancer Genomics Proteomics. 2020 Sep-Oct;17(5):469-497. PMC7472444, F5

. (A) Wiki Pathway analysis of LDHA/B DKO DEF changes observed in integrated amino acid metabolic pathways. (B) Wiki Pathway analysis of GPI KO DEF changes observed in integrated amino acid metabolic pathways. In red are the down-regulated transcripts and in green the up-regulated transcripts. Filtered by fold change <-2 or >2, p-Value<0.05.

Candidate Homo sapiens genes, from OCR of the figure and alias matching: CTH, LDHA, HMGCS2, PCK1, ALDH1A1, ASS1, ASPA, ARG2
